# Module M26: glycerol catabolic process

Organism: Escherichia coli str. K-12 substr. MG1655
Source: Abasy Atlas
Method: natural decomposition of the regulatory network into locally independent modules

Genes:
- dhaK: dihydroxyacetone kinase subunit K
- dhaL: dihydroxyacetone kinase subunit L
- dhaM: dihydroxyacetone kinase subunit M
- dhaR: DhaR DNA-binding transcriptional dual regulator

Enriched processes: glycerol catabolic process (GO:0019563, q = 5.4e-06)
